MNXR135304: Sucrose:2,1-beta-D-fructan 1-beta-D-fructosyltransferase

Reaction: sucrose = D-glucose
Not balanced or not checked.
EC numbers: 2.4.1.9 (inulosucrase)

The same reaction in each source database:
- ModelSEED rxn06618 (Sucrose:2,1-beta-D-fructan 1-beta-D-fructosyltransferase; R04194; Sucrose:2,6-beta-D-fructan 6-beta-D-fructosyltransferase): Sucrose = D-Glucose
